Regulator: bevacizumab
Type: antibody
Organism: Homo sapiens
Identifier: DB00112

Targets:
1. bevacizumab (antibody) down-regulates the activity of VEGFA by binding. PMID 15961063
2. bevacizumab (antibody) down-regulates the activity of VEGFB by binding. PMID 15961063
3. bevacizumab (antibody) down-regulates the activity of VEGFC by binding. PMID 15961063
4. bevacizumab (antibody) down-regulates the activity of VEGFD by binding. PMID 15961063